EC 1.1.1.44: phosphogluconate dehydrogenase (NADP+-dependent, decarboxylating) (BRENDA) (part 4 of 9)
Reaction: 6-phospho-D-gluconate + NADP+ = D-ribulose 5-phosphate + CO2 + NADPH + H+

Protein in Cyberlindnera jadinii: studied in [Rippa 1971, Dyson 1973a, Scott 1973a, Silverberg 1973, Pearse 1973, Rippa 1973, Veronese 1974, Pearse 1974b, Rippa 1975, Betts 1975, Toews 1976, Veronese 1976, Adams 1977, Dallocchio 1978, Rippa 1978a, Rippa 1979, Dallocchio 1981, Wong 1982, Dallocchio 1982, Veronese 1982, Adams 1983a, Dallocchio 1985, Sawa 1985, Topham 1986a, Topham 1986b]; studied in [Hanau 1992, Berdis 1993a, Berdis 1993b, Berdis 1993c, Corpas 1995, Tsai 1998, Chooback 1998, Rippa 1998, Hanau 2010]; type I, type II [Bridges 1975b, Adams 1978]
Reaction and mechanism in Cyberlindnera jadinii: 6-phospho-D-gluconate + NADP+ = D-ribulose 5-phosphate + CO2 + NADPH + H+ (reductive carboxylation of ribulose-5-phosphate by 6PGDH is investigated using kinetic isotope effects. In the absence of 6-phosphogluconate, a slow step, which precedes the chemical process, is rate-limiting for the reaction, whereas in the presence of 6-phosphogluconate, the rate-limiting step follows the isotope-sensitive step. Full activity of 6PGDH is achieved when one subunit carries out the catalysis and the other subunit carries an unreacted 6-phosphogluconate (allosteric activator)) [Hanau 2010]
Natural substrates and products in Cyberlindnera jadinii: 6-phospho-D-gluconate + NADP+ <=> D-ribulose 5-phosphate + CO2 + NADPH + H+ [Rippa 1971, Dyson 1973a, Scott 1973a, Silverberg 1973, Pearse 1973, Rippa 1973, Veronese 1974, Pearse 1974b, Rippa 1975, Bridges 1975b, Betts 1975, Toews 1976, Veronese 1976, Adams 1977, Dallocchio 1978, Rippa 1978a, Adams 1978, Rippa 1979, Dallocchio 1981, Wong 1982, Dallocchio 1982, Veronese 1982, Adams 1983a, Dallocchio 1985, Sawa 1985]; 6-phospho-D-gluconate + NADP+ <=> D-ribulose 5-phosphate + CO2 + NADPH + H+ [Topham 1986a, Topham 1986b, Hanau 1992, Berdis 1993a, Berdis 1993b, Berdis 1993c, Corpas 1995, Tsai 1998, Chooback 1998, Rippa 1998]
Substrates and products in Cyberlindnera jadinii: 2-deoxy-6-phosphogluconate + NADP+ <=> 3-oxo-2-deoxy-6-phosphogluconate + NADPH (oxidation, 1.5% activity of that of 6-phosphogluconate) [Rippa 1973]; 3-oxo-2-deoxy-6-phosphogluconate + NADP+ <=> 1-deoxyribulose 5-phosphate + CO2 + NADPH (decarboxylation) [Rippa 1973]; 3-oxo-2-deoxy-6-phosphogluconate + NADPH <=> 2-deoxy-6-phosphogluconate + NADP+ (reduction) [Rippa 1973]; 6-phospho-D-gluconate + NAD+ -> D-ribulose 5-phosphate + CO2 + NADH [Veronese 1974, Berdis 1993c]; 2-deoxy-6-phosphogluconate + NADP+ <=> 3-oxo-2-deoxy-6-phosphogluconate + NADPH [Rippa 1975]; 3-oxo-2-deoxy-6-phosphogluconate + NADP+ -> 1-deoxyribulose 5-phosphate + CO2 + NADPH (reaction requires presence of NADPH, but the reduced coenzyme does not play a redox role) [Rippa 1975]; 3-oxo-2-deoxy-6-phosphogluconate + NADPH <=> 2-deoxy-6-phosphogluconate + NADP+ [Rippa 1975]; ribulose 5-phosphate + H2O + NADPH -> ? (tritium exchange reaction between tritiated ribulose 5-phosphate and water, reaction requires presence of NADPH, but the reduced coenzyme does not play a redox role) [Rippa 1975]; 2-deoxy-6-phosphogluconate + NADP+ <=> 2-deoxy-3-oxo 6-phosphogluconate + NADPH [Hanau 1992, Berdis 1993b, Rippa 1998]; 6-O-phosphono-D-mannonic acid + NADP+ -> ? + NADPH [Berdis 1993b]; ribulose 5-phosphate + H2O + NADPH -> ? [Berdis 1993b]; beta-3-acetylpyridine adenine dinucleotide 2'-phosphate + 6-phosphogluconate -> ? [Berdis 1993c]; beta-nicotinamide 1-N6-ethenoadenine dinucleotide 2'-phosphate + 6-phosphogluconate -> ? [Berdis 1993c]; beta-nicotinamide adenine dinucleotide 3'-phosphate + 6-phosphogluconate -> ? [Berdis 1993c]; beta-nicotinamide hypoxanthine dinucleotide 2'-phosphate + 6-phosphogluconate -> ? [Berdis 1993c]; 6-phospho-D-gluconate + NADP+ -> D-ribulose 5-phosphate + CO2 + NADPH + H+ (6-phosphogluconate modulates 6PGDH activity. In the forward reaction, it suppresses inhibition by NADP and decreases inhibition by NADPH by increasing the Kd of the reduced coenzyme 6fold it increases the rate of decarboxylation of the 3-keto intermediate , whereas in the reverse reaction, it decreases the Km and removes the slow step) [Hanau 2010]
Cofactors in Cyberlindnera jadinii: NAD+ [Veronese 1974]; NADP+ [Veronese 1974, Veronese 1976, Sawa 1985, Tsai 1998]; NADP+ (NAD+ being totally inactive) [Dallocchio 1981]; 3-acetylpyridine adenine dinucleotide phosphate (APADP) [Berdis 1993c]; NAD+ (uses NAD+ very poorly as a substrate) [Berdis 1993c]; NADP+ (uses NAD+ very poorly as a substrate) [Berdis 1993c]; nicotinamide 1,N6-ethenoadenine dinucleotide phosphate (epsilon-NADP+) [Berdis 1993c]; nicotinamide adenine dinucleotide 3'-phosphate (3'-NADP+) [Berdis 1993c]; nicotinamide hypoxanthine dinucleotide phosphate (HX-NADP+) [Berdis 1993c]; thio-NADP+ [Berdis 1993c]; NADPH [Hanau 2010]
Metals and ions in Cyberlindnera jadinii: Mg2+ [Veronese 1974, Toews 1976, Veronese 1982]; Mg2+ (requires Mg2+ for full activity) [Sawa 1985]
Activators (+) in Cyberlindnera jadinii: D-fructose 6-phosphate (slight activation) [Berdis 1993b]
Inhibitors (-) in Cyberlindnera jadinii: Tetranitromethane (irreversible loss of catalytic activity) [Rippa 1971]; pyridoxal 5'-phosphate (photooxidation) [Scott 1973a, Rippa 1978a]; 5,5'-dithiobis(2-nitrobenzoic acid) [Silverberg 1973, Veronese 1974, Bridges 1975b, Veronese 1976, Dallocchio 1982, Veronese 1982, Sawa 1985, Topham 1986a]; D-2-deoxyglucose [Rippa 1973, Topham 1986a]; (5-(dimethylamine)naphthalin-1-sulfonylchloride) (dansyl chloride, DNSCl, rapid inactivation at pH 7.5, 95% inhibition at pH 6.2) [Dallocchio 1978]; arsenate [Rippa 1978a]; Butan-2,3-dione [Rippa 1978a]; chromate [Rippa 1978a]; hexachloroplatinate [Rippa 1978a]; molybdate [Rippa 1978a]; perchlorate [Rippa 1978a]; Periodate [Rippa 1978a, Dallocchio 1982]; Permanganate [Rippa 1978a]; sulfate [Rippa 1978a]; tungstate [Rippa 1978a]; 5,5'-dithiobis(2-nitrobenzoic acid) (DTNB) [Adams 1978]; NADP+ [Dallocchio 1981, Topham 1986b]; diethyldicarbonate [Dallocchio 1982]; pyridoxal 5'-phosphate [Dallocchio 1982]; D-6-sulfogluconate [Dallocchio 1985, Berdis 1993b]; D-ribulose 5-phosphate [Sawa 1985, Berdis 1993b, Tsai 1998]; D-ATP-ribose [Berdis 1993a]; NADPH (noncompetitive inhibition versus 6-phosphogluconate) [Berdis 1993a]; 6-phospho-D-allonate [Berdis 1993b]; D-5-phosphoarabonate [Berdis 1993b]; D-5-phosphoribonate [Berdis 1993b]; D-6-phosphogluconate (competitive substrate inhibition at pH 7) [Berdis 1993c]; NADPH (6-phosphogluconate modulates 6PGDH activity. In the forward reaction, it suppresses inhibition by NADP and decreases inhibition by NADPH by increasing the Kd of the reduced coenzyme 6fold it increases the rate of decarboxylation of the 3-keto intermediate , whereas in the reverse reaction, it decreases the Km and removes the slow step) [Hanau 2010]
KM in Cyberlindnera jadinii: 0.02 mM for NADP+ [Rippa 1973, Rippa 1975]; 0.054 mM for 6-phosphogluconate [Rippa 1973, Rippa 1975]; 0.55 mM for 2-deoxy-6-phosphogluconate [Veronese 1974]; 1 mM for NAD+ (43°C) [Veronese 1974]; 3.5 mM for NAD+ (30°C) [Veronese 1974]; 0.02 mM for NADP+ (type I and II) [Bridges 1975b]; 0.031 mM for 6-phosphogluconate (type II) [Bridges 1975b]; 0.052 mM for 6-phosphogluconate (type I) [Bridges 1975b]; 0.002 mM for NADPH [Berdis 1993a]; 0.008 mM for NADP+ [Berdis 1993a]; 0.22 mM for 6-phosphogluconate [Berdis 1993a, Berdis 1993b]; 1 mM for ribulose-5-phosphate [Berdis 1993a]; 50 mM for CO2 [Berdis 1993a]; 0.0068 mM for 6-phosphogluconate (pH 10) [Berdis 1993c]; 0.071 mM for 6-phosphogluconate (pH 7) [Berdis 1993c]; 0.085 mM for 6-phosphogluconate (pH 8) [Berdis 1993c]; 0.204 mM for 6-phosphogluconate (pH 9) [Berdis 1993c]; 0.64 mM for 6-phosphogluconate (pH 9.5) [Berdis 1993c]; 9 mM for NAD+ (pH 8) [Berdis 1993c]; 16 mM for NAD+ (pH 7) [Berdis 1993c]; 17 mM for NAD+ (pH 9.5) [Berdis 1993c]; 18 mM for NAD+ (pH 9) [Berdis 1993c]; 114 mM for NAD+ (pH 10) [Berdis 1993c]; 0.04 mM for 6-phospho-D-gluconate (dimeric enzyme with two 6-phospho-D-gluconate bound, pH not specified in the publication, temperature not specified in the publication) [Hanau 2010]; 0.07 mM for 6-phospho-D-gluconate (dimeric enzyme with one 6-phospho-D-gluconate bound, pH not specified in the publication, temperature not specified in the publication) [Hanau 2010]
Specific activity in Cyberlindnera jadinii: 41.8 µmol/min/mg [Rippa 1975]; 12 µmol/min/mg (total enzyme after gel filtration in presence of 6-phosphogluconate) [Rippa 1979]; 33.5 µmol/min/mg (total enzyme after gel filtration in absence of 6-phosphogluconate) [Rippa 1979]; 48 µmol/min/mg [Berdis 1993a]
Localisation in Cyberlindnera jadinii: cytoplasm [Toews 1976, Berdis 1993a]
Subunits in Cyberlindnera jadinii: dimer [Rippa 1971, Scott 1973a, Silverberg 1973, Pearse 1973, Veronese 1974, Betts 1975, Veronese 1976, Adams 1977, Rippa 1979, Dallocchio 1981, Adams 1983a, Dallocchio 1985, Sawa 1985, Topham 1986a, Hanau 1992, Corpas 1995, Chooback 1998, Rippa 1998]; dimer (2 * 50000, type I, SDS-PAGE) [Pearse 1974b, Bridges 1975b, Adams 1978]
Molecular weight in Cyberlindnera jadinii: 101000 Da (gel filtration) [Silverberg 1973]; 100000 Da [Pearse 1973, Veronese 1982, Sawa 1985]; 101000 Da [Veronese 1974]; 50000 Da (2 * 50000, type I, SDS-PAGE) [Pearse 1974b, Bridges 1975b, Adams 1978]; 101000 Da (type I, centrifugation in sucrose density gradient) [Pearse 1974b, Bridges 1975b]; 111000 Da (sucrose density gradient centrifugation) [Pearse 1974b]; 111000 Da (type II) [Bridges 1975b]; 100000 Da (gel filtration) [Veronese 1976, Rippa 1978a]
pH optimum in Cyberlindnera jadinii: 8 [Veronese 1974, Rippa 1975, Veronese 1982, Sawa 1985, Corpas 1995, Rippa 1998]; 7.5 [Berdis 1993b, Tsai 1998]; 6.9 (assay at) [Hanau 2010]
Temperature optimum in Cyberlindnera jadinii: 24 °C (assay at) [Hanau 2010]
Storage in Cyberlindnera jadinii: 4°C, stable for several days, as an (NH4)2SO4 suspension stable for several months without any loss of enzyme activity [Veronese 1974, Rippa 1975]
Names used in Cyberlindnera jadinii: 6PGDH [Hanau 2010]

Protein in Plasmodium falciparum: studied in [Dardonville 2004]; Q8IKT2 (Q8IKT2: isolate 3D7) [Haeussler 2018]
Natural substrates and products in Plasmodium falciparum: 6-phospho-D-gluconate + NADP+ -> D-ribulose 5-phosphate + CO2 + NADPH + H+ [Haeussler 2018]; 6-phospho-D-gluconate + NADP+ -> D-ribulose 5-phosphate + CO2 + NADPH + H+ (the enzyme catalyzes a step of the pentose phosphate pathway) [Haeussler 2018]
Substrates and products in Plasmodium falciparum: 3-keto-6-phospho-D-gluconate -> D-ribulose 5-phosphate + CO2 (via 1,2-enediol intermediate) [Dardonville 2004]; 6-phospho-D-gluconate + NADP+ -> D-ribulose 5-phosphate + CO2 + NADPH + H+ (overall reaction) [Dardonville 2004]; 6-phospho-D-gluconate + NADP+ -> 3-keto-6-phospho-D-gluconate + NADPH + H+ [Dardonville 2004]
Cofactors in Plasmodium falciparum: NADP+ [Dardonville 2004, Haeussler 2018]
Inhibitors (-) in Plasmodium falciparum: (2R)-(2-hydroxy-3-phosphonooxypropane-1-sulfinyl)acetic acid (compound shows in vitro antiparasitic activity) [Dardonville 2004]; (2R)-[3-(bis(benzyloxy)phosphoryloxy)-2-(tetrahydropyran-2-yloxy)propane-1-sulfinyl]acetic acid (compound shows in vitro antiparasitic activity) [Dardonville 2004]; (2R,3R)-2,3,4,N-tetrahydroxybutyramide (compound shows in vitro antiparasitic activity) [Dardonville 2004]; (3aR,6aR)-2,2-dimethyldihydrofuro[3,4-d][1,3]dioxol-4-one (compound shows in vitro antiparasitic activity) [Dardonville 2004]; (3R,4R)-3,4-di(tetrahydro-2H-pyranyloxy)tetrahydro-2-furanone (compound shows in vitro antiparasitic activity) [Dardonville 2004]; (4R,5R)-5-hydroxymethyl-2,2-dimethyl-[1,3]dioxolane-4-carboxylic acid benzyloxyamide (compound shows in vitro antiparasitic activity) [Dardonville 2004]; 2-deoxy-6-phosphono-D-gluconate (compound shows in vitro antiparasitic activity) [Dardonville 2004]; 4,N-dihydroxy(2R,3R)-2,3-bis(tetrahydropyran-2-yloxy)butyramide (compound shows in vitro antiparasitic activity) [Dardonville 2004]; 4-phospho-D-erythronamide (compound shows in vitro antiparasitic activity) [Dardonville 2004]; 4-phospho-D-erythronate (compound shows in vitro antiparasitic activity) [Dardonville 2004]; 4-phospho-D-erythronohydroxamic acid (compound shows low in vitro antiparasitic activity) [Dardonville 2004]; acetic acid (1R,2R)-2-acetoxy-1-(acetylbenzyloxyaminocarbonyl)-3-(bis(benzyloxy)phosphoryloxy)propyl ester (compound shows in vitro antiparasitic activity) [Dardonville 2004]; acetic acid (1R,2R)-2-acetoxy-1-benzyloxycarbamoyl-3-(bis(benzyloxy)phosphoryloxy)propyl ester (compound shows in vitro antiparasitic activity) [Dardonville 2004]; acetic acid (2R,1R)-2-acetoxy-1-hydroxycarbamoyl-3-phosphonooxypropyl ester (compound shows in vitro antiparasitic activity) [Dardonville 2004]; IC50 for antiparasitic activity of inhibitors, overview [Dardonville 2004]; phosphoric acid dibenzyl ester (2R,3R)-3-benzyloxycarbamoyl-2,3-dihydroxypropyl ester (compound shows in vitro antiparasitic activity) [Dardonville 2004]; phosphoric acid dibenzyl ester (4R,5R)-5-benzyloxycarbamoyl-2,2-dimethyl-[1,3]dioxolan-4-ylmethyl ester (compound shows in vitro antiparasitic activity) [Dardonville 2004]; phosphoric acid mono-[(4R,5R)-5-carbamoyl-2,2-dimethyl-[1,3]dioxolan-4-ylmethyl] ester (compound shows in vitro antiparasitic activity) [Dardonville 2004]; phosphoric acid mono-[(5R,4R)-5-hydroxycarbamoyl-2,2-dimethyl[1,3]dioxolan-4-ylmethyl] ester (compound shows low in vitro antiparasitic activity) [Dardonville 2004]
Inhibitors (-) in Plasmodium falciparum: [(2R)-2,3-dihydroxypropylsulfanyl]acetic acid benzyl ester (compound shows in vitro antiparasitic activity) [Dardonville 2004]; [(2R)-2-acetoxy-3-(bis(benzyloxy)phosphoryloxy)-propane-1-sulfinyl]acetic acid benzyl ester (compound shows in vitro antiparasitic activity) [Dardonville 2004]; [(2R)-2-acetoxy-3-(bis(benzyloxy)phosphoryloxy)-propylsulfanyl]acetic acid (compound shows in vitro antiparasitic activity) [Dardonville 2004]; [(2R)-2-acetoxy-3-phosphonooxypropane-1-sulfinyl]acetic acid (compound shows in vitro antiparasitic activity) [Dardonville 2004]; [(4R)-2,2-dimethyl-[1,3]dioxolan-4-ylmethylsulfanyl]acetic acid benzyl ester (compound shows low in vitro antiparasitic activity) [Dardonville 2004]; [3-(bis(benzyloxy)phosphoryloxy)-(2R)-2-hydroxypropane-1-sulfinyl]acetic acid (compound shows in vitro antiparasitic activity) [Dardonville 2004]; [3-(bis(benzyloxy)phosphoryloxy)-(2R)-2-hydroxypropane-1-sulfinyl]acetic acid benzyl ester (compound shows in vitro antiparasitic activity) [Dardonville 2004]; (5Z)-5-[[4-(3-fluorophenoxy)phenyl]methylidene]-2-imino-3-(2-methoxyphenyl)-1,3-thiazolidin-4-one [Haeussler 2018]; 11-(4-methoxyphenyl)-11H-benzo[b]indeno[1,2-e][1,4]thiazepin-12-ol [Haeussler 2018]; 2,6-dimethoxy-4-[5-phenyl-4-[4-(phenylsulfanyl)phenyl]-1H-imidazol-2-yl]phenol [Haeussler 2018]; 2-methyl-3-[2-(3-nitrophenyl)-2-oxoethyl]naphthalene-1,4-dione [Haeussler 2018]; 4,4'-[1,4-phenylenebis(oxy-1H-benzimidazole-6,2-diyl)]dianiline [Haeussler 2018]; 5,5'-methylenebis[2-(4-methoxyphenyl)-1H-benzimidazole] [Haeussler 2018]; 5,6-bis(2H-1,3-benzodioxol-5-yl)-2-(3-methylphenyl)-4,7-diphenyl-3a,4,7,7a-tetrahydro-1H-4,7-methanoisoindole-1,3,8(2H)-trione [Haeussler 2018]; 7-[[3-(benzyloxy)phenyl][(4-methylpyridin-2-yl)amino]methyl]quinolin-8-ol [Haeussler 2018]; MMV000563 [Haeussler 2018]; MMV000720 [Haeussler 2018]; MMV007199 [Haeussler 2018]; MMV007228 [Haeussler 2018]; MMV007273 [Haeussler 2018]; MMV007384 [Haeussler 2018]; MMV011895 [Haeussler 2018]; MMV665972 [Haeussler 2018]; MMV666125 [Haeussler 2018]; N-[(4-chlorophenyl)(2-hydroxy-1-naphthyl)methyl]-2-phenylacetamide [Haeussler 2018]
IC50 in Plasmodium falciparum: 0.0016 mM for MMV011895 (pH 8.0, 25°C) [Haeussler 2018]; 0.0016 mM for 4,4'-[1,4-phenylenebis(oxy-1H-benzimidazole-6,2-diyl)]dianiline (25°C, pH 8.0) [Haeussler 2018]; 0.0018 mM for MMV007228 (pH 8.0, 25°C) [Haeussler 2018]; 0.0018 mM for 5,6-bis(2H-1,3-benzodioxol-5-yl)-2-(3-methylphenyl)-4,7-diphenyl-3a,4,7,7a-tetrahydro-1H-4,7-methanoisoindole-1,3,8(2H)-trione (25°C, pH 8.0) [Haeussler 2018]; 0.0021 mM for MMV007273 (pH 8.0, 25°C) [Haeussler 2018]; 0.0021 mM for 2,6-dimethoxy-4-[5-phenyl-4-[4-(phenylsulfanyl)phenyl]-1H-imidazol-2-yl]phenol (25°C, pH 8.0) [Haeussler 2018]; 0.0025 mM for MMV007384 (pH 8.0, 25°C) [Haeussler 2018]; 0.0025 mM for 5,5'-methylenebis[2-(4-methoxyphenyl)-1H-benzimidazole] (25°C, pH 8.0) [Haeussler 2018]; 0.0027 mM for MMV666125 (pH 8.0, 25°C) [Haeussler 2018]; 0.0027 mM for 2-methyl-3-[2-(3-nitrophenyl)-2-oxoethyl]naphthalene-1,4-dione (25°C, pH 8.0) [Haeussler 2018]; 0.0029 mM for MMV007199 (pH 8.0, 25°C) [Haeussler 2018]; 0.0029 mM for (5Z)-5-[[4-(3-fluorophenoxy)phenyl]methylidene]-2-imino-3-(2-methoxyphenyl)-1,3-thiazolidin-4-one (25°C, pH 8.0) [Haeussler 2018]; 0.0031 mM for MMV000720 (pH 8.0, 25°C) [Haeussler 2018]; 0.0031 mM for 7-[[3-(benzyloxy)phenyl][(4-methylpyridin-2-yl)amino]methyl]quinolin-8-ol (25°C, pH 8.0) [Haeussler 2018]; 0.004 mM for MMV665972 (pH 8.0, 25°C) [Haeussler 2018]; 0.004 mM for N-[(4-chlorophenyl)(2-hydroxy-1-naphthyl)methyl]-2-phenylacetamide (25°C, pH 8.0) [Haeussler 2018]; 0.0042 mM for MMV000563 (pH 8.0, 25°C) [Haeussler 2018]; 0.0042 mM for 11-(4-methoxyphenyl)-11H-benzo[b]indeno[1,2-e][1,4]thiazepin-12-ol (25°C, pH 8.0) [Haeussler 2018]
KM in Plasmodium falciparum: 0.0048 mM for NADP+ (pH 8.0, 25°C, mutant enzyme W104L) [Haeussler 2018]; 0.0058 mM for 6-phospho-D-gluconate (pH 8.0, 25°C, mutant enzyme W104L) [Haeussler 2018]; 0.009 mM for NADP+ (pH 8.0, 25°C, wild-type enzyme) [Haeussler 2018]; 0.0113 mM for 6-phospho-D-gluconate (pH 8.0, 25°C, wild-type enzyme) [Haeussler 2018]
kcat in Plasmodium falciparum: 5.2 s-1 for 6-phospho-D-gluconate (mutant enzyme W104L, pH 8.0, 25°C) [Haeussler 2018]; 5.2 s-1 for 6-phospho-D-gluconate (pH 8.0, 25°C, mutant enzyme W104L) [Haeussler 2018]; 5.7 s-1 for NADP+ (mutant enzyme W104L, pH 8.0, 25°C) [Haeussler 2018]; 5.7 s-1 for NADP+ (pH 8.0, 25°C, mutant enzyme W104L) [Haeussler 2018]; 7.1 s-1 for 6-phospho-D-gluconate (pH 8.0, 25°C, wild-type enzyme) [Haeussler 2018]; 7.1 s-1 for 6-phospho-D-gluconate (wild-type enzyme, pH 8.0, 25°C) [Haeussler 2018]; 7.6 s-1 for NADP+ (pH 8.0, 25°C, wild-type enzyme) [Haeussler 2018]; 7.6 s-1 for NADP+ (wild-type enzyme, pH 8.0, 25°C) [Haeussler 2018]
Specific activity in Plasmodium falciparum: 5.7 µmol/min/mg (pH 8.0, 25°C, mutant enzyme W104L) [Haeussler 2018]; 8 µmol/min/mg (pH 8.0, 25°C, wild-type enzyme) [Haeussler 2018]
Function in Plasmodium falciparum: drug target (Plasmodium falciparum 6-phosphogluconate dehydrogenase is an antimalarial drug target) [Haeussler 2018]; drug target (the enzyme is an attractive antimalarial drug target due to its central role in metabolism) [Haeussler 2018]; metabolism (the enzyme catalyzes a step of the pentose phosphate pathway) [Haeussler 2018]; physiological function (the NADPH produced by 6PGD is crucial for antioxidant defense and redox regulation and ribose 5-phosphate is essential for DNA and RNA synthesis in the rapidly growing parasite) [Haeussler 2018]
Post-translational modification in Plasmodium falciparum: nitrosylation (the activity of the enzyme (Pf6PGD) is posttranslationally redox regulated via S-nitrosylation) [Haeussler 2018]; nitrosylation (the activity of the enzyme is posttranslationally redox regulated via S-nitrosylation) [Haeussler 2018]
Variants in Plasmodium falciparum: W104L (all kinetic parameters, especially the KM-value for 6-phospho-D-gluconate, are decreased in the mutant) [Haeussler 2018]; W104L (all kinetic parameters, especially the KM-value for 6-phosphogluconate, are decreased in the mutant) [Haeussler 2018]
Subunits in Plasmodium falciparum: homodimer [Haeussler 2018]
Molecular weight in Plasmodium falciparum: 79000 Da (gel filtration) [Haeussler 2018]
Storage in Plasmodium falciparum: -80°C, 50% glycerol, stable for at least one month [Haeussler 2018]; -80°C, 50% glycerol, under long-term storage conditions , the enzyme is stable for at least one month [Haeussler 2018]; 4°C, up to 5 days, stable [Haeussler 2018]
Crystal structure in Plasmodium falciparum: crystals are grown at 22 °C in hanging drops or sitting drops with the vapor diffusion technique. X-ray structures of the enzyme in native form as well as in complex with 6-phosphogluconate or NADP+ at resolutions of 2.8 A, 1.9 A, and 2.9 A. A flexible loop close to the active site rearranges upon binding of 6-phosphogluconate and likely regulates the conformation of the cofactor NADP [Haeussler 2018]; crystals are grown at 22°C in hanging drops with the vapor diffusion technique. X-ray structures of Pf6PGD in native form as well as in complex with 6-phospho-D-gluconate or NADP+ at resolutions of 2.8 A, 1.9 A, and 2.9 A, respectively [Haeussler 2018]
Cloning in Plasmodium falciparum: expression of His-tagged enzymes in Escherichia coli M15 cells [Haeussler 2018]; overexpression in Escherichia coli M15 [Haeussler 2018]
Names used in Plasmodium falciparum: 6-phosphogluconate dehydrogenase [Dardonville 2004, Haeussler 2018]; 6PGDH [Dardonville 2004]; 6PGD [Haeussler 2018]

Protein in Geobacillus stearothermophilus: NCA 1503 [Pearse 1973, Veronese 1974, Fontana 1975, Veronese 1975, Veronese 1982, Veronese 1984]; studied in [Veronese 1976, Jessup 1981, Carne 1982, Lubberding 1984, Sawa 1985, Cameron 2009, Dreifke 2016]
Natural substrates and products in Geobacillus stearothermophilus: 6-phospho-D-gluconate + NADP+ <=> D-ribulose 5-phosphate + CO2 + NADPH + H+ [Pearse 1973, Veronese 1974, Fontana 1975, Veronese 1975, Jessup 1981, Veronese 1984]; 6-phospho-D-gluconate + NADP+ <=> D-ribulose 5-phosphate + CO2 + NADPH + H+ (enzyme specific for the oxidative pentose phosphate pathway) [Veronese 1976, Carne 1982, Veronese 1982, Lubberding 1984, Sawa 1985]; 6-phospho-D-gluconate + NADP+ -> D-ribulose 5-phosphate + CO2 + NADPH + H+ [Dreifke 2016]
Substrates and products in Geobacillus stearothermophilus: 6-phospho-D-gluconate + NADP+ <=> D-ribulose 5-phosphate + CO2 + NADPH + H+ [Veronese 1976, Carne 1982, Veronese 1982, Lubberding 1984, Sawa 1985]; 6-phospho-D-gluconate + NADP+ -> D-ribulose 5-phosphate + CO2 + NADPH + H+ [Cameron 2009]
Cofactors in Geobacillus stearothermophilus: NAD+ (some activity with NAD+) [Veronese 1974]; NADP+ [Veronese 1974, Sawa 1985, Cameron 2009]; NADP+ (strictly specific for NADP+, no activity observed with NAD+) [Veronese 1976]; NADP+ (dependent on) [Dreifke 2016]
Metals and ions in Geobacillus stearothermophilus: KCl (activates the enzyme at high concentrations) [Veronese 1974]; Mg2+ (activates the enzyme at low concentrations 0.01-0.04 M) [Veronese 1974]; NaCl (activates the enzyme at high concentrations) [Veronese 1974]; Mg2+ [Veronese 1982]; Mg2+ (requires Mg2+ for full activity) [Sawa 1985]
Inhibitors (-) in Geobacillus stearothermophilus: iodoacetamide [Pearse 1973, Veronese 1982]; 5,5'-dithiobis(2-nitrobenzoic acid) (Ellman's reagent) [Veronese 1974, Veronese 1982]; Hg2+ [Veronese 1974, Sawa 1985]; p-chloromercuribenzoate [Veronese 1974, Veronese 1976, Sawa 1985]; 5,5'-dithiobis(2-nitrobenzoic acid) [Veronese 1976, Sawa 1985]; NADPH [Veronese 1976, Sawa 1985]; Rose bengal (photooxidation) [Veronese 1976]; 7-Chloro-4-nitrobenzo-2-oxa-1,3-diazole (NBD-Cl) [Veronese 1982]; p-hydroxymercuribenzoate [Veronese 1982]; Rose bengal [Sawa 1985]
KM in Geobacillus stearothermophilus: 0.011 mM for NADP+ (60°C) [Veronese 1974]; 0.014 mM for 6-phosphogluconate (60°C or 65°C) [Veronese 1974]; 0.015 mM for NADP+ (65°C) [Veronese 1974]; 0.016 mM for 6-phosphogluconate (30°C) [Veronese 1974]; 0.017 mM for NADP+ (30°C) [Veronese 1974]; 0.02 mM for 6-phosphogluconate (43°C) [Veronese 1974]; 0.021 mM for NADP+ (45°C) [Veronese 1974]; 0.022 mM for 6-phosphogluconate (45°C) [Veronese 1974]; 0.025 mM for NADP+ (43°C) [Veronese 1974]; 0.033 mM for NADP+ [Veronese 1976]; 0.05 mM for 6-phosphogluconate [Veronese 1976]; 0.0034 mM for NADP+ (free enzyme, at pH 7.5 and 25°C) [Dreifke 2016]; 0.0822 mM for 6-phospho-D-gluconate (free enzyme, at pH 7.5 and 25°C) [Dreifke 2016]
kcat in Geobacillus stearothermophilus: 22.1 s-1 for NADP+ (free enzyme, at pH 7.5 and 25°C) [Dreifke 2016]; 22.1 s-1 for 6-phospho-D-gluconate (free enzyme, at pH 7.5 and 25°C) [Dreifke 2016]
Specific activity in Geobacillus stearothermophilus: 87 µmol/min/mg [Veronese 1974]; 27 µmol/min/mg [Veronese 1982]
Subunits in Geobacillus stearothermophilus: dimer (2 * 50000, SDS-PAGE) [Pearse 1973, Veronese 1982]; dimer (2 * 51000, SDS-PAGE) [Veronese 1974]; dimer [Veronese 1976, Jessup 1981, Veronese 1984, Sawa 1985]; homodimer (x-ray crystallography) [Cameron 2009]; homodimer (2 * 57000, SDS-PAGE) [Dreifke 2016]
Molecular weight in Geobacillus stearothermophilus: 50000 Da (2 * 50000, SDS-PAGE) [Pearse 1973, Veronese 1982]; 100000 Da (sedimentation equilibrium) [Pearse 1973, Veronese 1982]; 51000 Da (2 * 51000, SDS-PAGE) [Veronese 1974]; 101000 Da (sucrose density gradient centrifugation) [Veronese 1974]; 100000 Da (sucrose density gradient centrifugation) [Veronese 1976, Veronese 1982]; 100000 Da [Veronese 1984, Sawa 1985]; 57000 Da (2 * 57000, SDS-PAGE) [Dreifke 2016]
pH optimum in Geobacillus stearothermophilus: 8 [Veronese 1974, Veronese 1982, Sawa 1985]; 7.5-8 [Sawa 1985]; 7.5 [Dreifke 2016]
pH range in Geobacillus stearothermophilus: 6-9 [Veronese 1982]
Temperature optimum in Geobacillus stearothermophilus: 60 °C [Pearse 1973]; 75-80 °C [Veronese 1976]; 25 °C (maximum activity at pH 8 also at 43°C) [Veronese 1982]; 43 °C (maximum activity at pH 8 also at 25°C) [Veronese 1982]; 70-75 °C [Lubberding 1984]
Temperature range in Geobacillus stearothermophilus: 25-70 °C (retains full activity at 60°C) [Pearse 1973]; 65-75 °C [Veronese 1982]
pI in Geobacillus stearothermophilus: 6.5 (isoelectric focusing) [Dreifke 2016]
Thermal stability in Geobacillus stearothermophilus: 70 °C (stable at relatively high temperatures) [Pearse 1973]; 60 °C (stable at 60°C) [Veronese 1974]; 70 °C (denaturation half-time of 80 min) [Veronese 1974]; 80 °C (denaturation half-time of 3 min) [Veronese 1974]; 67 °C [Fontana 1975, Veronese 1984]; 60 °C (retains more than 90% of its structure) [Veronese 1976]; 67 °C (stable below) [Veronese 1976]; 70 °C (stable up to) [Veronese 1976]; 60 °C (retains full activity after heating for 15 min) [Veronese 1982]; 60 °C (stable at optimal growth temperature) [Lubberding 1984]
Stability in Geobacillus stearothermophilus: stable in 8 M urea, nearly unaffected, only 10% loss of activity after exposure for 60 min [Veronese 1975, Veronese 1976]; noteworthy stability to heat and protein denaturants [Veronese 1982]; remarkably stable to the action of trypsin, chymotrypsin and elastase [Veronese 1984]
Storage in Geobacillus stearothermophilus: 4°C, retains full activity for several months when stored as an ammonium sulfate suspension or in acetate buffer, pH 6 in presence of a crystal of thymol to prevent bacterial growth [Veronese 1982]
Organic solvents in Geobacillus stearothermophilus: Acetone (enzyme shows 15-20% enhanced activity) [Veronese 1984]; dimethylformamide (enzyme shows 15-20% enhanced activity) [Veronese 1984]; dioxane (enzyme shows 15-20% enhanced activity) [Veronese 1984]
Crystal structure in Geobacillus stearothermophilus: 6-phosphogluconate dehydrogenase complexed with 6-phosphogluconate, hanging drop vapour diffusion method, using 0.2 M lithium sulfate, 2.2 M ammonium sulfate or 0.2 M ammonium acetate, 2.2 M ammonium sulfate [Cameron 2009]
Cloning in Geobacillus stearothermophilus: expressed in Escherichia coli BL21 (DE3) pLysS cells [Cameron 2009]
Purification in Geobacillus stearothermophilus: HisTrap column chromatography and Superdex 200 gel filtration [Cameron 2009]
Application in Geobacillus stearothermophilus: synthesis (thermostability may lead to some practical applications) [Veronese 1974]
Names used in Geobacillus stearothermophilus: 6-phosphogluconate dehydrogenase [Cameron 2009, Dreifke 2016]; 6PDH [Cameron 2009]; 6PGDH [Dreifke 2016]

References:
[Rippa 1971] Rippa, M.; Picco, C.; Signorini, M.; Pontremoli, S. Evidence for a tyrosine residue at the triphosphopyridine nucleotide-binding site of 6-phosphogluconate dehydrogenase (1971), Arch. Biochem. Biophys., 147, 487-492.
[Dyson 1973a] Dyson, J.E.D.; D'Orazio, R.E.; Hanson, W.H. Sheep liver 6-phosphogluconate dehydrogenase: Isolation procedure and effect of pH, ionic strength, and metal ions on the kinetic parameters (1973), Arch. Biochem. Biophys., 154, 623-635.
[Scott 1973a] Scott, W.A.; Abramsky, T. Neurospora 6-phosphogluconate dehydrogenase. I. Purification and characterization of the wild type enzyme (1973), J. Biol. Chem., 248, 3535-3544.
[Silverberg 1973] Silverberg, M.; Dalziel, K. Crystalline 6-phosphogluconate dehydrogenase from sheep liver (1973), Eur. J. Biochem., 38, 229-238.
[Pearse 1973] Pearse, B.M.F.; Harris, J.I. 6-Phosphogluconate dehydrogenase from Bacillus stearothermophilus (1973), FEBS Lett., 38, 49-52.
[Rippa 1973] Rippa, M.; Signorini, M.; Dallocchio, F. A multiple role for the coenzyme in the mechanism of action of 6-phosphogluconate dehydrogenase (1973), J. Biol. Chem., 248, 4920-4925.
[Veronese 1974] Veronese, F.M.; Boccu, E.; Fontana, A.; Benassi, C.A.; Scoffone, E. Isolation and some properties of 6-phosphogluconate dehydrogenase from Bacillus stearothermophilus (1974), Biochim. Biophys. Acta, 334, 31-44.
[Pearse 1974b] Pearse, B.M.F.; Rosemeyer, M.A. The molecular weight and subunit structure of human erythrocyte 6-phosphogluconate dehydrogenase (1974), Eur. J. Biochem., 42, 225-235.
[Rippa 1975] Rippa, M.; Signorini, M. 6-Phosphogluconate dehydrogenase from Candida utilis (1975), Methods Enzymol., 41, 237-240.
[Bridges 1975b] Bridges, R.B.; Palumbo, M.P.; Wittenberger, C.L. Purification and properties of an NADP-specific 6-phosphogluconate dehydrogenase from Streptococcus faecalis (1975), J. Biol. Chem., 250, 6093-6100.
[Fontana 1975] Fontana, A.; Grandi, C.; Boccu, E.; Veronese, F.M. Comparative thermostability of thermophilic and mesophilic 6-phosphogluconate dehydrogenase (1975), Hoppe-Seyler's Z. Physiol. Chem., 356, 1191-1193.
[Veronese 1975] Veronese, F.M.; Boccu, E.; Fontana, A. Denaturation of thermophilic and mesophilic 6-phosphogluconate dehydrogenase by 8 M urea (1975), Int. J. Pept. Protein Res., 7, 341-343.
[Betts 1975] Betts, S.A.; Mayer, R.J. Purification and properties of 6-phosphogluconate dehydrogenase from rabbit mammary gland (1975), Biochem. J., 151, 263-270.
[Toews 1976] Toews, M.L.; Kanji, M.I.; Carper, R.W. 6-Phosphogluconate dehydrogenase. Purification and kinetics (1976), J. Biol. Chem., 251, 7127-7131.
[Veronese 1976] Veronese, F.M.; Boccu, E.; Fontana, A. Isolation and properties of 6-phosphogluconate dehydrogenase from Escherichia coli. Some Comparisons with the thermophilic enzyme from Bacillus stearothermophilus (1976), Biochemistry, 15, 4026-4033.
[Adams 1977] Adams, M.J.; Helliwell, J.R.; Bugg, C.E. Structure of 6-phosphogluconate dehydrogenase from sheep liver at 6 A resolution (1977), J. Mol. Biol., 112, 183-197.
[Dallocchio 1978] Dallocchio, F.; Signorini, M.; Rippa, M. Evidence for the proximity of a cysteiyl and a tyrosyl residue in the active site of 6-phosphogluconate dehydrogenase (1978), Arch. Biochem. Biophys., 185, 57-60.
[Rippa 1978a] Rippa, M.; Signorini, M.; Pernici, A.; Dallocchio, F. Evidence for the proximity of two sulfhydryl groups at the active site of 6-phosphogluconate dehydrogenase (1978), Arch. Biochem. Biophys., 186, 406-410.
[Adams 1978] Adams, M.J.; Archibald, I.G.; Helliwell, J.R.; Jenkins, S.E. The crystal structure of 6-phosphogluconate dehydrogenase (1978), Biochem. Soc. Trans., 6, 1112-1115.
[Rippa 1979] Rippa, M.; Bellini, T.; Signorini, M.; Dallocchio, F. The stabilization by a coenzyme analog of a conformational change induced by substrate in 6-phosphogluconate dehydrogenase (1979), Arch. Biochem. Biophys., 196, 619-623.
[Dallocchio 1981] Dallocchio, F.; Matteuzzi, M.; Bellini, T. Effect of the substrate on the binding of coenzyme and coenzyme analogues to 6-phosphogluconate dehydrogenase from Candida utilis (1981), J. Biol. Chem., 256, 10778-10780.
[Jessup 1981] Jessup, W.; Dean, P.D.G. Purification of 6-phosphogluconate dehydrogenase from Acer pseudoplatanus L. using immobilised procion red He-3B (1981), J. Chromatogr., 219, 419-426.
[Wong 1982] Wong, C.H.; Pollak, A.; McCurry, S.D.; Sue, J.M.; Knowles, J.R.; Whitesides, G.M. Synthesis of ribulose 1,5-bisphosphate: Routes from glucose-6-phosphate (via 6-phosphogluconate) and from adenosine monophosphate (via ribose 5-phosphate) (1982), Methods Enzymol., 89, 108-121.
[Carne 1982] Carne, A. Purification by dye-ligand chromatography of an NADP-dependent enzyme, 6-phosphogluconate dehydrogenase from lamb's liver (1982), Anal. Biochem., 121, 227-229.
[Dallocchio 1982] Dallocchio, F.; Matteuzzi, M.; Bellini, T. Non-enzymic protein phosphorylation (1982), Biochem. J., 203, 401-404.
[Veronese 1982] Veronese, F.M.; Boccu, E.; Fontana, A. 6-Phosphogluconate dehydrogenase from Bacillus stearothermophilus (1982), Methods Enzymol., 89, 282-291.
[Adams 1983a] Adams, M.J.; Archibald, I.G.; Bugg, C.E.; Carne, A.; Gover, S.; Helliwell, J.R.; Pickersgill, R.W.; White, S.W. The three dimensional structure of sheep liver 6-phosphogluconate dehydrogenase at 2.6 A resolution (1983), EMBO J., 6, 1009-1014.
[Lubberding 1984] Lubberding, H.J.; Bot, P.V.M. The influence of temperature on glucose-6-phosphate dehydrogenase and 6-phosphogluconate dehydrogenase and the regulation of these enzymes in a mesophilic and a thermophilic cyanobacterium (1984), Arch. Microbiol., 137, 115-120.
[Veronese 1984] Veronese, F.M.; Boccu, E.; Schiavon, O.; Grandi, C.; Fontana, A. General stability of thermophilic enzymes: Studies on 6-phosphogluconate dehydrogenase from Bacillus stearothermophilus and yeast (1984), J. Appl. Biochem., 6, 39-47.
[Dallocchio 1985] Dallocchio, F.; Matteuzzi, M.; Bellini, T. Half-site reactivity in 6-phosphogluconate dehydrogenase from human erythrocytes (1985), Biochem. J., 227, 305-310.
[Sawa 1985] Sawa, Y.; Suzuki, K.; Ochiai, H. Purification and characterization of 6-phosphogluconate dehydrogenase from Phormidium sp. (1985), Agric. Biol. Chem., 49, 2543-2549.
[Topham 1986a] Topham, C.M.; Dalziel, K. Chemical modification of sheep-liver 6-phosphogluconate dehydrogenase by diethylpyrocarbonate (1986), Eur. J. Biochem., 155, 87-94.
[Topham 1986b] Topham, C.M.; Matthews, B.; Dalziel, K. Kinetic studies of 6-phosphogluconate dehydrogenase from sheep liver (1986), Eur. J. Biochem., 156, 555-567.
[Hanau 1992] Hanau, S.; Dallocchio, F.; Rippa, M. NADPH activates a decarboxylation reaction catalyzed by lamb liver 6-phosphogluconate dehydrogenase (1992), Biochim. Biophys. Acta, 1122, 273-277.
[Berdis 1993a] Berdis, A.J.; Cook, P.F. Overall kinetic mechanism of 6-phosphogluconate dehydrogenase from Candida utilis (1993), Biochemistry, 32, 2036-2040.
[Berdis 1993b] Berdis, A.J.; Cook, P.F. Chemical mechanism of 6-phosphogluconate dehydrogenase from Candida utilis from pH studies (1993), Biochemistry, 32, 2041-2046.
[Berdis 1993c] Berdis, A.J.; Cook, P.F. The 2'-phosphate of NADP is critical for optimum productive binding to 6-phosphogluconate dehydrogenase from Candida utilis (1993), Arch. Biochem. Biophys., 305, 551-558.
[Corpas 1995] Corpas, F.J.; Garcia-Salguero, L.; Barroso, J.B.; Aranda, F.; Lupianez, J.A. Kinetic properties of hexose-monophosphate dehydrogenases. II. Isolation and partial purification of 6-phosphogluconate dehydrogenase from rat liver and kidney cortex (1995), Mol. Cell. Biochem., 144, 97-104.
[Tsai 1998] Tsai, C.S.; Chen, Q. Purification and kinetic characterization of 6-phosphogluconate dehydrogenase from Schizosaccharomyces pombe (1998), Biochem. Cell Biol., 76, 637-644.
[Chooback 1998] Chooback, L.; Price, N.E.; Karsten, W.E.; Nelson, J.; Sundstrom, P.; Cook, P.F. Cloning, expression, purification, and characterization of the 6-phosphogluconate dehydrogenase from sheep liver (1998), Protein Expr. Purif., 13, 251-258.
[Rippa 1998] Rippa, M.; Giovannini, P.P.; Barrett, M.P.; Dallocchio, F.; Hanau, S. 6-Phosphogluconate dehydrogenase: The mechanism of action investigated by a comparison of the enzyme from different species (1998), Biochim. Biophys. Acta, 1429, 83-92.
[Dardonville 2004] Dardonville, C.; Rinaldi, E.; Barrett, M.P.; Brun, R.; Gilbert, I.H.; Hanau, S. Selective inhibition of Trypanosoma brucei 6-phosphogluconate dehydrogenase by high-energy intermediate and transition-state analogues (2004), J. Med. Chem., 47, 3427-3437.
[Cameron 2009] Cameron, S.; Martini, V.P.; Iulek, J.; Hunter, W.N. Geobacillus stearothermophilus 6-phosphogluconate dehydrogenase complexed with 6-phosphogluconate (2009), Acta Crystallogr. Sect. F, 65, 450-454.
[Hanau 2010] Hanau, S.; Montin, K.; Cervellati, C.; Magnani, M.; Dallocchio, F. 6-Phosphogluconate dehydrogenase mechanism: evidence for allosteric modulation by substrate (2010), J. Biol. Chem., 285, 21366-21371.
[Dreifke 2016] Dreifke, M.; Fried, D.; Brieler, F.; Froeba, M. Kinetic investigations of 6-phosphogluconate dehydrogenase confined in mesoporous silica (2016), J. Mol. Catal. B, 132, 5-15.
[Haeussler 2018] Haeussler, K.; Fritz-Wolf, K.; Reichmann, M.; Rahlfs, S.; Becker, K. Characterization of Plasmodium falciparum 6-phosphogluconate dehydrogenase as an antimalarial drug target (2018), J. Mol. Biol., 430, 4049-4067 .